Phosphorylation of PER and TIM

Organism: Drosophila melanogaster
Source: Reactome R-DME-432553

Spatzle (SPZ) dimer binding leads to Toll (TL) receptor homodimerisation and activation.
Evidence (PubMed): 16139204

Parent pathway: Circadian Clock pathway

Steps, following the curated links (steps without a link are placed after those that make their inputs):

Step 1: PER binds to DCO
Inputs: DCO + PER
Outputs: PER:DCO
Location: cytosol
The Casein kinase 1epsilon orthologue, Discs Overgrown (DCO) aka Double-time (DBT) forms a complex with Period (PER).
Where:
  PER:DCO = complex of DCO, PER
Evidence (PubMed): 9674431, 11430804
Follows, from another pathway: VRI replaces PDP1 as binder to Clk and cry genes (in Transcription activation by CLK:CYC and repression by VRI)
Next: step 2

Step 2: PER is phosphorylated by DCO
Inputs: ATP + PER:DCO
Outputs: Phospho (multi-site 1) PER:DCO + ADP
Location: cytosol
Enzyme or catalyst: AXN:APC:PP2A:CKIalpha:DCO:SGG, protein serine/threonine kinase activity (active unit: DCO) (EC 2.7.11.-)
Period (PER) is phosphorylated on between 15-20 individual serine and threonine sites by Casein kinase 1epsilon orthologue, Discs Overgrown (DCO) aka Double-time (DBT). During the day, when light activated regulation of Timeless (TIM) occurs and its levels are low, phosphorylated PER is susceptible to supernumerary limbs (SLMB) mediated ubiquitination and degradation. Ser47 and possibly other phosphorylated residues nearby are key phospho-signals on PER mediating the binding of SLMB to PER.
Where:
  Phospho (multi-site 1) PER:DCO = complex of Phospho (multi-site 1) PER, DCO
  Phospho (multi-site 1) PER: with O-phospho-L-serine at 47
  AXN:APC:PP2A:CKIalpha:DCO:SGG = complex of SGG, APC, PP2A, DCO, AXN, CKIalpha
  APC = any of APC, APC2
  PP2A = complex of PP2A-29B, MTS, TWS
Evidence (PubMed): 18593878, 12432393, 12442174
Follows, from another pathway: Cytosolic PP2A dephosphorylates phosphorylated PER complexed with DCO (in Dephosphorylation of PER)
Next: step 3
Leads on, in another pathway, to: Cytosolic PP2A dephosphorylates phosphorylated PER complexed with DCO (in Dephosphorylation of PER); SLMB binds phosphorylated cytosolic PER, facilitating its ubiquitination (in Degradation of PER)

Step 3: Phosphorylated PER binds to TIM
Inputs: TIM + Phospho (multi-site 1) PER:DCO
Outputs: TIM:Phospho (multi-site 1) PER:DCO
Location: cytosol
After dusk, per and tim genes continue to be transcribed and their mRNAs reach peak levels between during the early part of the night. Timeless (TIM) protein is stable in the dark and so begins to accumulate and forms a complex with Period (PER) and Casein kinase 1epsilon orthologue, Discs Overgrown (DCO) aka Double-time (DBT). TIM stabilises PER despite the continuous attentions of casein kinase II (CK2) and DCO. As a result, PER and TIM accumulate to high levels during the middle of the night.
Where:
  TIM:Phospho (multi-site 1) PER:DCO = complex of Phospho (multi-site 1) PER, TIM, DCO
Evidence (PubMed): 8596938, 8938123, 8600384, 7481773, 11430804, 16410523
Next: step 4
Leads on, in another pathway, to: Cytosolic PP2A dephosphorylates phosphorylated PER complexed with TIM and DCO (in Dephosphorylation of PER)

Step 4: Phosphorylated PER is phosphorylated by CK2
Inputs: 3 ATP + TIM:Phospho (multi-site 1) PER:DCO
Outputs: TIM:Phospho (multi-site 2) PER:DCO + 3 ADP
Location: cytosol
Enzyme or catalyst: RAS85D:GTP:SRC42A:Phospho CNK:14-3-3epsilon dimer:Phospho PHL:Phospho KSR:14-3-3epsilon dimer:AVE:DSOR1:CK2:PAR-1:PP2A [plasma membrane], protein serine/threonine kinase activity (active unit: CK2) (EC 2.7.11.-)
Phosphorylated Period (PER) is phosphorylated on serine residues 149, 151, 153, by casein kinase II (CK2). CK2 phosphorylation appears to be important for subsequent nuclear entry of PER.
Where:
  TIM:Phospho (multi-site 2) PER:DCO = complex of TIM, DCO, Phospho (multi-site 2) PER
  Phospho (multi-site 2) PER: with O-phospho-L-serine at 47, O-phospho-L-serine at 149, O-phospho-L-serine at 151, O-phospho-L-serine at 153
  RAS85D:GTP:SRC42A:Phospho CNK:14-3-3epsilon dimer:Phospho PHL:Phospho KSR:14-3-3epsilon dimer:AVE:DSOR1:CK2:PAR-1:PP2A = complex of CK2, PAR-1, 2 14-3-3epsilon dimer, Phospho CNK, SRC42A, Phospho KSR, RAS85D:GTP, AVE, PP2A, Phospho PHL (Raf), DSOR1
  CK2 = complex of 2 CKIIbeta, 2 CKIIalpha
  14-3-3epsilon dimer = complex of 2 14-3-3epsilon
  Phospho CNK: with O4'-phospho-L-tyrosine at 1163
  Phospho KSR: with O-phospho-L-serine
  RAS85D:GTP = complex of GTP, RAS85D
  Phospho PHL (Raf): with O-phospho-L-serine at 701
Evidence (PubMed): 14759367, 18593878, 18815259, 12447397, 16319317, 12563262
Next: step 5

Step 5: TIM is phosphorylated by CK2
Inputs: ATP + TIM:Phospho (multi-site 2) PER:DCO
Outputs: ADP + Phospho TIM:Phospho (multi-site 2) PER:DCO
Location: cytosol
Enzyme or catalyst: RAS85D:GTP:SRC42A:Phospho CNK:14-3-3epsilon dimer:Phospho PHL:Phospho KSR:14-3-3epsilon dimer:AVE:DSOR1:CK2:PAR-1:PP2A [plasma membrane], protein serine/threonine kinase activity (active unit: CK2) (EC 2.7.11.-)
Timeless (TIM) is phosphorylated on unknown serine/threonine residues by casein kinase II (CK2). CK2 phosphorylation appears to be important for subsequent nuclear entry of TIM.
Where:
  Phospho TIM:Phospho (multi-site 2) PER:DCO = complex of Phospho TIM, DCO, Phospho (multi-site 2) PER
  Phospho TIM: with phosphorylated residue
Evidence (PubMed): 18815259
Next: step 6
Leads on, in another pathway, to: PP1 binds to phosphorylated TIM in complex with PER (in Dephosphorylation of TIM)

Step 6: Phosphorylated TIM:PER heterodimer dissociate
Inputs: Phospho TIM:Phospho (multi-site 2) PER:DCO
Outputs: Phospho TIM + Phospho (multi-site 2) PER:DCO
Location: cytosol
The phosphorylation of Timeless (TIM) and Period (PER) by casein kinase II (CK2) appears to be the trigger for their nuclear entry. However, before this occurs, phosphorylated TIM dissociates from the PER:Discs Overgrown (DCO) complex.
Where:
  Phospho (multi-site 2) PER:DCO = complex of DCO, Phospho (multi-site 2) PER
Evidence (PubMed): 12944510, 12122057, 16410523
Leads on, in another pathway, to: PP1 binds to phosphorylated TIM (in Dephosphorylation of TIM); Phosphorylated PER transports from the cytosol to the nucleus (in Nuclear import of PER and TIM)

Step 7: CRY is phosphorylated by SGG
Inputs: ATP + CRY
Outputs: Phospho CRY + ADP
Location: cytosol
Enzyme or catalyst: Phospho AXN:Phospho APC:PP2A:CKIalpha:DCO:SGG, protein serine/threonine kinase activity (active unit: SGG) (EC 2.7.11.-)
The blue-light photoreceptor cryptochrome (CRY) is phosphorylated on unknown serine/threonine residues by GSK3beta kinase orthologue, Shaggy (SGG). Phosphorylation appears to attenuate the function of CRY and it doesn't degrade Timeless (TIM). Earlier studies suggested that the effect of SGG on the light-mediated degradation of TIM was due to direct phosphorylation of TIM by SGG (Martinek et al., 2001), however, more recent experiments suggest the actual target of SGG in this pathway is CRY (Storelu et al., 2007).
Where:
  Phospho CRY: with phosphorylated residue
  Phospho AXN:Phospho APC:PP2A:CKIalpha:DCO:SGG = complex of SGG, PP2A, DCO, Phospho AXN, CKIalpha, Phospho APC
  Phospho AXN: with O-phospho-L-serine at 529
  Phospho APC = any of Phospho APC, Phospho APC2
  Phospho APC2: with phosphorylated residue
Evidence (PubMed): 11440719, 17418796
Follows, from another pathway: VRI replaces PDP1 as binder to Clk and cry genes (in Transcription activation by CLK:CYC and repression by VRI)

Members (23): 14-3-3epsilon, Apc, Apc2, Axn, CkIIalpha, CkIIbeta, CkIalpha, Dsor1, Pp2A-29B, Raf, Ras85D, Src42A, ave, cnk, cry, dco, ksr, mts, par-1, per, sgg, tim, tws